New paradigm in the mechanism of GSIS in the context of the regulation of insulin secretion
The Pancreatic β-Cell: The Perfect Redox System. Petr Ježek, et al. Antioxidants (Basel). 2021 Feb;10(2):197. PMC7912581, F2

A new paradigm in the mechanism of GSIS in the context of the regulation of insulin secretion. Glucose transporters, GLUT2 in rodents and GLUT1 in humans, allow the equilibration of blood glucose with the cytosolic glucose concentration in pancreatic β-cells at any time. A specific hexokinase isoform, glucokinase (GK) is not feedback inhibited, which together with the absence of functional pyruvate dehydrogenase (PDH) kinases and lactate dehydrogenase, allows the entire glycolytic output to be utilized for oxidative phosphorylation (OXPHOS) and hence efficient synthesis of ATP. As a result, elevated blood glucose induces elevated ATP synthesis and respiratory chain (RC) proton pumping, thus increasing ΔΨm and respiration. Moreover, a portion of glucose-6-phosphate formed by GK enters the PPP, producing NADPH at two sites, by G6P dehydrogenase (G6PDH) and 6-phosphogluconate dehydrogenase. This elevates cytosolic NADPH and thus the NOX4 activity. Since NOX4 directly produces H2O2, elevated glucose evokes instant redox signaling. Hypothetically, either KATP is only closed when both ATP and H2O2 are elevated and TRPM2 can also be independently activated by H2O2 (red *); or ATP only closes KATP and H2O2 activates TRPM2, as one of NSCCs, which is essentially required to reach the threshold of −50 mV for the activation of CaV. The intermittent opening of CaV channels followed by the opening of KV leads to repeatable action potential spikes, provoking pulsatile Ca2+ entry and oscillations in the cytosolic Ca2+ concentrations, which stimulate the exocytosis of insulin granules. There are amplifying regulation systems: (i) given by the Ca2+ import to the mitochondrial matrix, where increased Ca2+ activates several dehydrogenases, including the PDH complex; and activates the PKA-mediated phosphorylation of Cox4.1 and sAC-mtPKA-mediated phosphorylation of IF1, where the former protects the ATP inhibition of Cox4.1, and the latter releases the inhibition of the ATP-synthase and (ii) redox shuttles contribute to the elevated cytosolic NADPH. Incretins, GLP-1 or GIP, massively amplify insulin secretion via their receptors, transferring signals via the Gαs proteins, tmAC, cAMP and either the PKA or EPAC2A pathway. PKA increases the sensing range of KATP to physiological mM ATP, inhibits KV, activates CaV, GLUT2 (gray *) and snapin. EPAC2A directly activates TRPM2, essential for KATP-triggered GSIS; and activates Rim2α or via Rap2-calmodulin kinase II (CaMKII) activates RyR, providing the Ca2+efflux from ER, when CaL is open, thus again amplifying IGV exocytosis. Biased GLP1R (GIPR) signaling activates PLC and either IP3-IP3R or PLC STIM1-Ora1-TRPC1 mediated Ca2+ efflux from the ER (or TRPC1 migration to the plasma membrane); or the DAG-PKC pathway phosphorylating and thus activating TRPM4 and 5, so providing another essential NSCC-mediated shift up to −50 mV. Somatostatin (SST) and the andrenergic inhibitory pathway (via Gi or Go proteins) are also depicted.

Possible Homo sapiens genes, matched automatically to the figure's text: SNAP25, TRPC1, STIM1, NOX4, ME1, IDH1, PC, SST, IDH2, GLP1R, TRPM5, TRPM4, VIP, GIP, PYY, KY, TRPM2, SNAR-E, ORAI1
